dinaciclib
Homo sapiens, Comparative Toxicogenomics Database, MeSH C553669

Dinaciclib results in decreased expression of protein:
- CCNA1, CCND1, CDK1, CDK4, CDK6 (PMID 38135130)
- BRCA1, BRCA2, FANCD2, RAD51 (PMID 27880910)

Dinaciclib results in decreased activity of protein:
- CDK2, CDK9 (PMID 27378523)
- CDK12 (PMID 27880910)

Dinaciclib affects the phosphorylation of protein:
- MAPK1, MAPK3 (PMID 38135130)

Dinaciclib results in decreased phosphorylation of protein:
- RB1 (PMID 20663931)
- STAT3 (PMID 38135130)

Dinaciclib results in decreased expression of mRNA:
- BRCA1 (PMID 27880910)

Dinaciclib affects the expression of protein:
- MYC (PMID 38135130)

Dinaciclib results in increased cleavage of protein:
- PARP1 (PMID 20663931)

Interactions in context:
- dinaciclib binds to and results in decreased activity of AKR1C3 protein (PMID 29992508)
- dinaciclib inhibits the reaction [AKR1C3 protein results in decreased susceptibility to Daunorubicin] (PMID 29992508)
- dinaciclib promotes the reaction [Doxorubicin results in increased cleavage of CASP3 protein] (PMID 27378523)
- [dinaciclib results in increased susceptibility to Doxorubicin] which results in increased cleavage of CASP3 protein (PMID 27378523)
- dinaciclib promotes the reaction [Doxorubicin results in increased cleavage of PARP1 protein] (PMID 27378523)
- [dinaciclib results in increased susceptibility to Doxorubicin] which results in increased cleavage of PARP1 protein (PMID 27378523)

Effects on cell and tissue processes:
- BRD4 mutant form promotes the reaction [dinaciclib results in increased apoptotic process], in Bone and Bones, Tumor Cells, Cultured (PMID 25944566)
- dinaciclib promotes the reaction [(+)-JQ1 compound results in increased apoptotic process], in Bone and Bones, Tumor Cells, Cultured (PMID 25944566)
- dinaciclib results in increased apoptotic process, in Bone and Bones, Tumor Cells, Cultured (PMID 25944566)
- (+)-JQ1 compound promotes the reaction [dinaciclib results in increased apoptotic process], in Bone and Bones, Tumor Cells, Cultured (PMID 25944566)
- dinaciclib promotes the reaction [Doxorubicin results in decreased cell death], in Brain, Cell Line, Tumor (PMID 27378523)
- dinaciclib promotes the reaction [Etoposide results in decreased cell death], in Brain, Cell Line, Tumor (PMID 27378523)
- dinaciclib results in increased cell death, in Brain, Cell Line, Tumor (PMID 27378523)
- [dinaciclib results in increased susceptibility to Doxorubicin] which results in decreased cell death, in Brain, Cell Line, Tumor (PMID 27378523)
- [dinaciclib results in increased susceptibility to Etoposide] which results in decreased cell death, in Brain, Cell Line, Tumor (PMID 27378523)
- dinaciclib inhibits the reaction [AKR1C3 protein inhibits the reaction [Daunorubicin results in decreased cell growth]], in HCT116 Cells (PMID 29992508)
- [dinaciclib inhibits the reaction [AKR1C3 protein results in decreased susceptibility to Daunorubicin]] which results in decreased cell growth, in HCT116 Cells (PMID 29992508)
- dinaciclib results in decreased cell growth, in Brain, Cell Line, Tumor (PMID 27378523)
- [dinaciclib results in increased susceptibility to veliparib] which results in decreased cell growth, in Breast, Cell Line, Tumor (PMID 27880910)
- dinaciclib results in decreased cell population proliferation, in Breast, Cell Line, Tumor (PMID 25221644)
- dinaciclib results in decreased cell population proliferation, in Bone and Bones, Tumor Cells, Cultured (PMID 25944566)
- dinaciclib results in decreased cell population proliferation, in Ovary, Cell Line, Tumor (PMID 20663931)
- dinaciclib results in decreased cell population proliferation, in Brain, Cell Line, Tumor (PMID 27378523)
- dinaciclib results in increased negative regulation of mitotic cell cycle, in Ovary, Cell Line, Tumor (PMID 20663931)
- dinaciclib results in increased negative regulation of mitotic cell cycle, in Prostate, Cell Line, Tumor (PMID 20663931)
- dinaciclib results in increased negative regulation of mitotic cell cycle, in Breast, Cell Line, Tumor (PMID 20663931)
- dinaciclib results in increased negative regulation of mitotic cell cycle, in Colon, Cell Line, Tumor (PMID 20663931)
- dinaciclib results in increased negative regulation of mitotic cell cycle, in Lung, Cell Line, Tumor (PMID 20663931)
- dinaciclib results in increased negative regulation of mitotic cell cycle, in Pancreas, Cell Line, Tumor (PMID 20663931)
- dinaciclib results in increased negative regulation of mitotic cell cycle, in Skin, Cell Line, Tumor (PMID 20663931)
- dinaciclib results in increased negative regulation of mitotic cell cycle, in Blood, Cell Line, Tumor (PMID 20663931)
- dinaciclib results in increased negative regulation of mitotic cell cycle, in Liver, Cell Line, Tumor (PMID 20663931)
- dinaciclib results in increased negative regulation of mitotic cell cycle, in Lymphoid Tissue, Cell Line, Tumor (PMID 20663931)
- dinaciclib results in increased negative regulation of mitotic cell cycle, in Brain, Cell Line, Tumor (PMID 27378523)
- dinaciclib results in decreased peptidyl-serine phosphorylation, in Breast, Cell Line, Tumor (PMID 27880910)
- dinaciclib results in decreased phosphorylation of RNA polymerase II C-terminal domain serine 2 residues, in Brain, Cell Line, Tumor (PMID 27378523)
- dinaciclib results in increased positive regulation of apoptotic process, in Blood, Bone Marrow, Macrophages, HL-60 Cells, Cell Line, Tumor (PMID 38135130)
- dinaciclib affects regulation of cell cycle phase transition, in Blood, Bone Marrow, Macrophages, HL-60 Cells, Cell Line, Tumor (PMID 38135130)
